IGHV3-23: innate immunity interactions
Curated in InnateDB. Organism: Homo sapiens.

Complex of 103 interactors (physical association). anti bait coimmunoprecipitation, peripheral blood, PMID 22278372